Different stages of vesicle budding from the donor compartment and fusion with the acceptor compartment
Rab Proteins and the Secretory Pathway: The Case of Rab18 in Neuroendocrine Cells. Rafael Vázquez-Martínez, et al. Front Endocrinol (Lausanne). 2011;2:1. PMC3355916, Figure 1

Different stages of vesicle budding from the donor compartment and fusion with the acceptor compartment. (1) Vesicle formation and initiation of coat and adaptor proteins assembly. Specific Rab proteins interact with tethering factors anchored to the donor membrane to form multi-subunit Rab tethers that address coat proteins such as COPI, COPII and clathrin, and adaptor proteins that determine the specificity of cargo to the surface of the budding vesicle. (2) Uncoating and specific transport of carrier vesicles along cytoskeletal tracks. Newly formed vesicles lose their coat by inactivation of particular Rab GTPases and activation of uncoating enzymes. Motor protein complexes recognize and recruit uncoated vesicles to cytoskeletal tracks to transport the cargo to the corresponding acceptor compartment. These motor protein complexes include Rab proteins that modulate the processivity and direction of the motor protein movement. During transport, specific v-SNARE complexes are added to the surface of vesicles, thus conferring specificity to their fusion with the corresponding target compartment. (3) Tethering of vesicles to the acceptor compartment. Vesicles in the proximity of the target compartment become tethered to its membrane in a process driven by a Rab protein/tether factor complex. (4) Docking of vesicles to the acceptor compartment. v-SNARE and t-SNAREs assemble into a four-helix bundle and vesicles are approached to the target membrane. (5) Membrane fusion and release of cargo into the target compartment. Trans-SNARE complexes promote fusion of the vesicle and acceptor lipid bilayers. Cargo is transferred to the acceptor compartment, and the SNAREs are recycled. Rab proteins are inactivated and released into the cytosol, wherein they remain until a new cycle of activation is initiated.

Possible Homo sapiens genes, matched automatically to the figure's text: RABL2A, RAB39B, RAB4A, RAB42, RAB3B, RAB3C, RAB40AL, RABL2B, RAB35, RAB31, RAB6A, RAB5B, RAB5A, RAB30, RAB40C, RAB3A, RAB2A, RAB8B, RAB1B, RAB1A, RABL3, RAB40A, RAB12, RAB24, RAB40B, RAB22A, RAB32, RAB26, IFT22, RAB7A, RAB3D, RAB36, RAB4B, RAB10, RAB37, RAB13, RAB27A, RAB6B, RAB25, RAB38, RAB14, RAB15, RAB23, RAB21, RAB41, RAB5C, RAB18, RAB9A, RAB27B, RAB7B, RAB17, RAB39A, RAB20, RAB19, RAB43, RAB28, RAB2B, RAB44, RAB9B, RAB34, RAB33A, RAB6C, RAB33B, RAB8A, RAB29, RAB11B, RAB11A
